Pathway figure: Regulatory T cells (Tregs) in angiogenesis
Paper: Regulatory T Cells in Angiogenesis. Zala Lužnik, et al. J Immunol. ;205(10):2557-2565. PMC7664842, F1

Caption: Tregs can be pro or antiangiogenic, depending on tissues and diseases. Tregs promote angiogenesis directly by up-regulating VEGF-A and/or IL-10 levels or indirectly through their effect on other immune cells. Tregs inhibit angiogenesis directly by promoting endothelial cell apoptosis via a cell contact-mediated process through DLL4-Notch and TNFR1 signaling, or indirectly by modulating CD34+ circulating angiogenic cells via CCL5/CCR5 pathway. Abbreviations: VEGF-A, vascular endothelial growth factor-A; VEGFR2, vascular endothelial growth factor receptor 2; IL-10, interleukin-10; IL10R, interleukin-10 receptor; VEC, vascular endothelial cells; CCL5/CCR5, chemokine (C-C motif) ligand 5/C-C chemokine receptor type 5; DLL4, delta-like 4; TNFR1, tumor necrosis factor receptor 1.
